Text mining of the figure suggests these Homo sapiens genes: TBK1, BRD2

Caption: ① Hyperglycemia, hyperlipidemia and advanced glycation end‐products lead to sorbitol accumulation through the polyol pathway; ② increase metabolic stress, and induce anaerobic metabolism and energy failure with decreased adenosine triphosphate (ATP) production; resulting in ③ Na+/K+ pump dysfunction; which ④ reduces the transmembrane concentration gradients of both sodium and potassium; consequently, there is ⑤ a decrease in potassium conductance by hypoactive K f channels, resulting in increased superexcitability.
Paper: Early sensory neurophysiological changes in prediabetes. Yi‐Chen Lin, et al. J Diabetes Investig. 2020 Mar;11(2):458-465. PMC7078118, F4
Pathway figure: Early sensory neurophysiological changes in prediabetes
